Coronavirus Disease 2019–Associated Thrombosis and Coagulopathy: Review of the Pathophysiological Characteristics and Implications for Antithrombotic Management
Coronavirus Disease 2019–Associated Thrombosis and Coagulopathy: Review of the Pathophysiological Characteristics and Implications for Antithrombotic Management. Luis Ortega‐Paz, et al. J Am Heart Assoc. 2021 Feb 2;10(3):e019650. PMC7955431, F1

A, The interaction of the severe acute respiratory syndrome coronavirus‐2 (SARS‐CoV‐2) with endothelial cells (type II pneumocytes, glomerular capillary loops, and small intestine capillaries). Angiotensin‐converting enzyme 2 (ACE2) imbalance may promote susceptibility to the SARS‐CoV‐2 infection of these cell types. Furthermore, cell infection and induced inflammation in pericytes and endothelial cells may promote local apoptosis and potent inflammatory cytokines. B, Inflammatory process in the pulmonary alveoli, leading to pulmonary tissue edema and intravascular coagulopathy. C, Selection of thrombotic complications in COVID‐19 and their approximate frequency. D, Proposed intravascular thrombosis pathways leading to microvascular and macrovascular thrombosis complications. Because of the potent local and systemic cytokine production, the platelets are activated and interact with neutrophils. The neutrophil extracellular trap (NET)osis process may also stimulate thrombin production and fibrin deposition. The excess of fibrin deposition and fibrinolysis shutdown lead to intravascular thrombosis and, finally, to clinical thromboembolic complications. The pointed black and continued black lines denote pathway connections, pointed red lines denote inhibition, and green arrows denote agonism. ACE‐I indicates angiotensin‐converting enzyme inhibitor; anti‐Xa, anti–factor Xa; AT1, angiotensin II receptor type 1; CAHA, COVID‐19–associated hemostatic abnormalities; D‐D, D‐dimer; DTI, direct thrombin inhibitor; IL, interleukin; LMWH, low‐molecular‐weight heparin; PAI‐1, plasminogen activator inhibitor I; PFD, fibrin degradation product; r‐tPA, recombinant tPA; TMPRSS2, transmembrane protease serine 2; tPA, tissue‐type plasminogen activator; TriS, synthesized trisulfated heparin; and UFH, unfractionated heparin. Data derived and visual presentation modeled from Bikdeli et al.

Possible Homo sapiens genes, matched automatically to the figure's text: TMPRSS2, STOM, ACE2, IL18, PLG
